Pathway figure: Transcription at damaged DNA
Paper: Genome maintenance and transcription integrity in aging and disease. Stefanie Wolters, et al. Front Genet. 2013;4:19. PMC3580961, F2
Candidate Homo sapiens genes, from OCR of the figure and alias matching: XPC, UVSSA, XPA, PCNA

Caption: Transcription at damaged DNA. (1) Prior to formation of the transcription initiation complex, XPF–ERCC1 and XPG cut the DNA proximal to the promoter to get ready for transcription initiation. TFIIH unwinds the DNA to open the promoter during initiation phase. (2) CSB is bound to and moves with RNAPII during elongation phase and can activate repair when the polymerase gets stalled at a lesion. (3) Depending on the type of damage, cells will undergo apoptosis upon stalling of RNAPII. Apoptosis can be induced in a p53-dependent or -independent manner and might lead to tissue degeneration and aging of the organism. (4) Opposing induction of cell death, CSB can induce repair of the lesion by TC-NER. Removal of RNAPII is a prerequisite for repair that is dependent on CSB and CSA. CSA is recruited by CSB. UVSSA as well as NEDD4/Rsp5 and Cul3 are important for polyubiquitylation of RNAPII via Cdc48/p97 and for stabilization of CSB at the site of damage. RNAPII is degraded by the proteasome while CSB recruits the factors of the downstream NER pathway. (5) XPA validates the lesion and TFIIH unwinds the helix around the lesion. Replication protein A (RPA) coats the single-stranded DNA to prevent the strand from reacting with other factors or forming secondary structures. XPG is recruited 3’ of the damaged DNA and stabilizes the XPF–ERCC1 endonuclease complex 5’ of the lesion. A fragment of 25–30 nucleotides length containing the lesion is cut and released. (6) Finally the gap is filled by DNA polymerase δ and ε, recruited by replication factor C (RFC) and proliferative cell nuclear antigen A (PCNA), and the nick is sealed by DNA ligase. (7) Re-initiation of transcription upon UV irradiation requires CSB.
